Aluminum Oxide
Homo sapiens, Comparative Toxicogenomics Database, MeSH D000537

Aluminum Oxide results in increased expression of mRNA:
- ALPL, BGLAP, BGN, BMP1, BMP2, BMP4, CD36, CDH11, COL10A1, COL11A1, COL15A1, COL1A2, COMP, CTSK, EGFR, FLT1, FN1, IBSP, ITGA1, ITGA3, PDGFA, PHEX, SERPINH1, SP7, SPP1, STATH, TGFB1, TGFBR2, VCAM1, VEGFA, VEGFB (PMID 19464052)
- CXCL8, IL10, IL1A, IL1B, TNF (PMID 15183442)
- JUN, MMP1, MMP3, MMP9 (PMID 16488289)
- IL6 (PMID 11771709)
- MMP2 (PMID 14661256)

Aluminum Oxide results in decreased expression of mRNA:
- BMP6, MMP8, SCARB1 (PMID 19464052)
- ACP5, FOS (PMID 15585240)

Aluminum Oxide analog results in increased expression of mRNA:
- BCL2L1, CDKN1A, TNFSF10, TP53 (PMID 23132795)

Aluminum Oxide results in increased expression of protein:
- ICAM1, SELE, VCAM1 (PMID 18456438)
- IL6 (PMID 11771709)

Aluminum Oxide results in increased secretion of protein:
- CCL2, IL1B (PMID 17618502)
- CSF2 (PMID 15046894)

Aluminum Oxide results in decreased secretion of protein:
- IL6, SPP1 (PMID 25216247)

Aluminum Oxide affects the expression of mRNA:
- IGF1 (PMID 19464052)

Aluminum Oxide affects the secretion of protein:
- TNF (PMID 10413987)

Interactions in context:
- [Aluminum Oxide co-treated with Magnesium] results in increased expression of COL1A1 protein (PMID 12209937)
- [Aluminum Oxide co-treated with Lipopolysaccharides] results in increased secretion of IL1B protein (PMID 25216247)
- [Aluminum Oxide co-treated with Nanotubes, Carbon co-treated with Lipopolysaccharides] results in increased secretion of IL1B protein (PMID 25216247)
- [Aluminum Oxide co-treated with Nanotubes, Carbon] promotes the reaction [Lipopolysaccharides results in increased secretion of IL1B protein] (PMID 25216247)
- Aluminum Oxide promotes the reaction [Lipopolysaccharides results in increased secretion of IL1B protein] (PMID 25216247)
- Aluminum Oxide promotes the reaction [Nanotubes, Carbon results in increased secretion of IL1B protein] (PMID 25216247)
- Aluminum Oxide inhibits the reaction [Nanotubes, Carbon results in increased secretion of IL6 protein] (PMID 25216247)
- [Aluminum Oxide co-treated with Magnesium] results in increased expression of ITGA5 protein (PMID 12209937)
- [Aluminum Oxide co-treated with Magnesium] results in increased expression of ITGB1 protein (PMID 12209937)
- [Aluminum Oxide co-treated with Magnesium] results in increased expression of PTK2 protein (PMID 12209937)
- [Aluminum Oxide co-treated with Magnesium] results in increased expression of SHC1 protein (PMID 12209937)
- [Aluminum Oxide co-treated with Magnesium] results in increased expression of SHC1 protein alternative form (PMID 12209937)
- [Aluminum Oxide co-treated with Nanotubes, Carbon] inhibits the reaction [Lipopolysaccharides results in increased secretion of SPP1 protein] (PMID 25216247)
- Aluminum Oxide inhibits the reaction [Lipopolysaccharides results in increased secretion of SPP1 protein] (PMID 25216247)
- Aluminum Oxide inhibits the reaction [Nanotubes, Carbon results in increased secretion of SPP1 protein] (PMID 25216247)
- Aluminum Oxide inhibits the reaction [Nanotubes, Carbon results in increased secretion of TNF protein] (PMID 25216247)

Effects on cell and tissue processes:
- Aluminum Oxide results in decreased ATP biosynthetic process, in HEK293 Cells, Cell Line (PMID 26437923)
- Aluminum Oxide results in increased cell death, in HEK293 Cells (PMID 26437923)
- Aluminum Oxide results in increased cell death, in Brain, Cell Line, Tumor (PMID 26437923)
- Aluminum Oxide results in increased cell death, in Lung, Epithelial Cells, Cell Line (PMID 26437923)
- Aluminum Oxide results in increased cell death, in Keratinocytes, Cell Line, Transformed (PMID 26437923)
- Aluminum Oxide results in increased cell death, in Liver, Cell Line (PMID 26437923)
- Aluminum Oxide results in decreased cell population proliferation, in Liver, Cell Line, Tumor (PMID 26437923)
- Aluminum Oxide results in decreased cell population proliferation, in HEK293 Cells (PMID 26437923)
- Aluminum Oxide results in decreased cell population proliferation, in Lung, Epithelial Cells, Cell Line (PMID 26437923)
- Aluminum Oxide results in decreased cell population proliferation, in Keratinocytes, Cell Line, Transformed (PMID 26437923)
- Aluminum Oxide results in decreased cell population proliferation, in Brain, Cell Line, Tumor (PMID 26437923)
- [Aluminum Oxide co-treated with Nanotubes, Carbon] results in increased positive regulation of cell death, in Monocytes, Cell Line, Tumor (PMID 25216247)
- [Aluminum Oxide co-treated with Lipopolysaccharides] results in increased positive regulation of interleukin-1 beta production, in Blood, Monocytes (PMID 25216247)
- [[Aluminum Oxide co-treated with Nanotubes, Carbon] co-treated with Lipopolysaccharides] results in increased positive regulation of interleukin-1 beta production, in Blood, Monocytes (PMID 25216247)
- [Aluminum Oxide co-treated with Nanotubes, Carbon] promotes the reaction [Lipopolysaccharides results in increased positive regulation of interleukin-1 beta production], in Blood, Monocytes (PMID 25216247)
- Aluminum Oxide inhibits the reaction [Lipopolysaccharides results in increased positive regulation of interleukin-1 beta production], in Blood, Monocytes (PMID 25216247)
- Aluminum Oxide promotes the reaction [Nanotubes, Carbon results in increased positive regulation of interleukin-1 beta production], in Monocytes, Cell Line, Tumor (PMID 25216247)
- Aluminum Oxide results in increased positive regulation of interleukin-1 beta production, in Blood, Monocytes (PMID 25216247)
- Aluminum Oxide inhibits the reaction [Nanotubes, Carbon results in increased positive regulation of interleukin-6 production], in Monocytes, Cell Line, Tumor (PMID 25216247)
- Aluminum Oxide inhibits the reaction [Nanotubes, Carbon results in increased positive regulation of tumor necrosis factor production], in Monocytes, Cell Line, Tumor (PMID 25216247)
